Pathway: AMP biosynthesis via de novo pathway
Organism: Streptococcus pyogenes serotype M4 (strain MGAS10750)

Class: Purine metabolism

Sub-pathway: AMP from IMP
Step 1 of 2: Adenylosuccinate synthetase, gene purA (MGAS10750_Spy0141), UniProt Q1J8S0, EC 6.3.4.4
  IMP + L-aspartate + GTP = N(6)-(1,2-dicarboxyethyl)-AMP + GDP + phosphate + 2 H(+) [RHEA:15753]
  Cofactors: Mg(2+)
  Location: Cytoplasm
  Evidence for the pathway: by sequence model
